# Poly [ADP-ribose] polymerase 1 (gene PARP1, UniProt P09874, HMDBP00913, locus 1q41-q42); also called ADPRT 1, NAD(+) ADP-ribosyltransferase 1, PARP-1, Poly[ADP-ribose] synthase 1, ADP-ribosyltransferase diphtheria toxin-like 1, ARTD1

Organism: Homo sapiens
EC: 2.4.2.30, 2.4.2.-
Location: Nucleus
General function: Involved in DNA binding
Specific function: Involved in the base excision repair (BER) pathway, by catalyzing the poly(ADP-ribosyl)ation of a limited number of acceptor proteins involved in chromatin architecture and in DNA metabolism. This modification follows DNA damages and appears as an obligatory step in a detection/signaling pathway leading to the reparation of DNA strand breaks. Mediates the poly(ADP-ribosyl)ation of APLF and CHFR. Positively regulates the transcription of MTUS1 and negatively regulates the transcription of MTUS2/TIP150. With EEF1A1 and TXK, forms a complex that acts as a T-helper 1 (Th1) cell-specific transcription factor and binds the promoter of IFN-gamma to directly regulate its transcription, and is thus involved importantly in Th1 cytokine production.
Domains: BRCT (PF00533), zf-PARP (PF00645), PARP (PF00644), PARP_reg (PF02877), WGR (PF05406), PADR1 (PF08063)

## Reactions
NAD+(ADP-D-ribosyl)(n)-acceptor = Niacinamide + (ADP-D-ribosyl)(n + 1)-acceptor (experimental data)

## Associated metabolites
NAD; Niacinamide (PMID 11752352); NADH

## Pathways
Base excision repair (map03410); NF-kappa B signaling pathway (map04064)

## Gene Ontology
Biological process: regulation of growth rate; DNA repair; cellular response to insulin stimulus; negative regulation of transcription from RNA polymerase II promoter; base-excision repair; telomere maintenance; transcription initiation from RNA polymerase II promoter; transforming growth factor beta receptor signaling pathway; protein autoprocessing; DNA damage response, detection of DNA damage; protein poly-ADP-ribosylation
Cellular component: transcription factor complex; nuclear envelope; nucleolus
Component: nucleus; cell part; intracellular; organelle; membrane-bounded organelle; intracellular membrane-bounded organelle
Function: ion binding; zinc ion binding; transferase activity, transferring glycosyl groups; nad or nadh binding; dna binding; nucleic acid binding; transferase activity; nad+ adp-ribosyltransferase activity; transition metal ion binding; catalytic activity; nucleotide binding; binding; metal ion binding; cation binding; transferase activity, transferring pentosyl groups
Molecular function: zinc ion binding; NAD binding; metal ion binding; NAD+ ADP-ribosyltransferase activity; DNA binding
Process: protein amino acid adp-ribosylation; post-translational protein modification; macromolecule modification; metabolic process; macromolecule metabolic process; protein modification process

## References
PMID 15489334, PMID 16710414, PMID 19608861, PMID 18669648, PMID 19690332, PMID 17525332, PMID 16959974, PMID 17396150, PMID 3120710, PMID 2824474, PMID 2891139, PMID 2513174, PMID 2125269, PMID 2108670, PMID 3121332, PMID 3113420, PMID 2109322, PMID 2123876, PMID 2121735, PMID 1505517, PMID 9315851, PMID 9518481, PMID 10467406, PMID 15044383, PMID 16904257, PMID 18172500, PMID 19344625, PMID 19779455, PMID 19661379